Lipoprotein biosynthesis (diacylglyceryl transfer) in Yersinia pestis bv. Antiqua (strain Angola)

Class: Protein modification

Member: Phosphatidylglycerol--prolipoprotein diacylglyceryl transferase, gene lgt (YpAngola_A3239), UniProt A9R2R4, EC 2.5.1.145
  L-cysteinyl-[prolipoprotein] + a 1,2-diacyl-sn-glycero-3-phospho-(1'-sn-glycerol) = an S-1,2-diacyl-sn-glyceryl-L-cysteinyl-[prolipoprotein] + sn-glycerol 1-phosphate + H(+) [RHEA:56712]
  Location: Cell inner membrane; Multi-pass membrane protein
  Function: Catalyzes the transfer of the diacylglyceryl group from phosphatidylglycerol to the sulfhydryl group of the N-terminal cysteine of a prolipoprotein, the first step in the formation of mature lipoproteins.
  Evidence for the pathway: by sequence model
